L-threonine degradation via oxydo-reductase pathway in Escherichia coli O17:K52:H18 (strain UMN026 / ExPEC)

Class: Amino-acid degradation

Sub-pathway: glycine from L-threonine
Step 1 of 2: L-threonine 3-dehydrogenase, gene tdh (ECUMN_4133), UniProt B7NES3, EC 1.1.1.103
  L-threonine + NAD(+) = (2S)-2-amino-3-oxobutanoate + NADH + H(+) [RHEA:13161]
  Cofactors: Zn(2+)
  Location: Cytoplasm
  Function: Catalyzes the NAD(+)-dependent oxidation of L-threonine to 2-amino-3-ketobutyrate.
  Evidence for the pathway: by sequence model
